Reaction: H+ + NADPH + O2 + syn-[3'-D]Columbianetin <-> H2O + NADP+ + Acetone + Angelicin (SABIO-RK)

Pastinaca sativa: angelicin synthase (EC 1.14.14.148), CYP71AJ4 (C0SJS3). Source: Isolation and functional characterization of CYP71AJ4 encoding for the first P450 monooxygenase of angular furanocoumarin biosynthesis (PMID 19098286).
  NADPH + syn-[3'-D]Columbianetin + H+ + O2 => H2O + Acetone + NADP+ + Angelicin; tissue leaf